MNXR207082: reaction in the MetaNetX namespace

Reaction: (9Z,12Z)-octadecadienoate (MNXM1108069) + H(+) (MNXM1) + cholesterol (MNXM726122) = Cholest-5-en-3-ol (3beta)-, (9Z,12Z)-9,12-octadecadienoate (MNXM1507598) + H2O (WATER)
Mass and charge balanced.

The same reaction in each source database:
- VMH XOLEST182CEH: Water + 1-Linoleoyl-Cholesterol, Cholesterol-Ester (18:2, Delta 9, 12) => h + cholesterol + linoleate
